Caption: Overview of the flavonoid biosynthesis pathway in plants. PAL: phenylalanine ammonia lyase; TAL: tyrosine ammonia lyase; C4H: cinnamate 4-hydroxylase; 4CL: 4-coumarate:CoA ligase; CHS: chalcone synthase; CHR: chalcone reductase; CHI: chalcone isomerase; FNS: flavone synthase; IFS: 2-hydroxyisoflavone synthase; HID: 2-hydroxyisoflavanone dehydratase. The yellow arrow represents the predominant 5-hydroxyflavonoid pathway, and the orange arrow represents the 5-deoxy(iso)flavonoid synthetic pathway. (For interpretation of the references to colour in this figure legend, the reader is referred to the Web version of this article.)
Paper: Diversion of metabolic flux towards 5-deoxy(iso)flavonoid production via enzyme self-assembly in Escherichia coli. Jianhua Li, et al. Metab Eng Commun. 2021 Dec;13:e00185. PMC8488244, F1
Pathway figure: Diversion of metabolic flux towards 5-deoxy(iso)flavonoid production via enzyme self-assembly in Escherichia coli
